References for The Earthworm Lysenin Toxin (Lysenin) Family (TC 1.C.43)

Bogard, A., P.W. Finn, A.R. Smith, I.M. Flacau, R. Whiting, and D. Fologea. (2023). Modulation of Voltage-Gating and Hysteresis of Lysenin Channels by Cu Ions. Int J Mol Sci 24:.
Bryant, S., N. Shrestha, P. Carnig, S. Kosydar, P. Belzeski, C. Hanna, and D. Fologea. (2016). Purinergic control of lysenin''s transport and voltage-gating properties. Purinergic Signal 12: 549-559.
Bryant, S.L., T. Clark, C.A. Thomas, K.S. Ware, A. Bogard, C. Calzacorta, D. Prather, and D. Fologea. (2018). Insights into the Voltage Regulation Mechanism of the Pore-Forming Toxin Lysenin. Toxins (Basel) 10:.
Hereć, M., M. Gagoś, M. Kulma, K. Kwiatkowska, A. Sobota, and W.I. Gruszecki. (2008). Secondary structure and orientation of the pore-forming toxin lysenin in a sphingomyelin-containing membrane. Biochim. Biophys. Acta. 1778: 872-879.
Jiao, F., Y. Ruan, and S. Scheuring. (2021). High-speed atomic force microscopy to study pore-forming proteins. Methods Enzymol 649: 189-217.
Kulma, M., M. Dadlez, and K. Kwiatkowska. (2019). Insight into the Structural Dynamics of the Lysenin During Prepore-to-Pore Transition Using Hydrogen-Deuterium Exchange Mass Spectrometry. Toxins (Basel) 11:.
Kwiatkowska, K., R. Hordejuk, P. Szymczyk, M. Kulma, A.B. Abdel-Shakor, A. Płucienniczak, K. Dołowy, A. Szewczyk, and A. Sobota. (2007) Lysenin-His, a sphingomyelin-recognizing toxin, requires tryptophan 20 for cation-selective channel assembly but not for membrane binding. Mol. Membr. Biol. 24: 121-134.
Munguira, N.L.B., A. Barbas, and I. Casuso. (2019). The activity of the pore-forming toxin lysenin is regulated by crowding. Nanotechnology. [Epub: Ahead of Print]
Pang, Y., M. Gou, K. Yang, J. Lu, Y. Han, H. Teng, C. Li, H. Wang, C. Liu, K. Zhang, Y. Yang, and Q. Li. (2019). Crystal structure of a cytocidal protein from lamprey and its mechanism of action in the selective killing of cancer cells. Cell Commun Signal 17: 54.
Podobnik, M., P. Savory, N. Rojko, M. Kisovec, N. Wood, R. Hambley, J. Pugh, E.J. Wallace, L. McNeill, M. Bruce, I. Liko, T.M. Allison, S. Mehmood, N. Yilmaz, T. Kobayashi, R.J. Gilbert, C.V. Robinson, L. Jayasinghe, and G. Anderluh. (2016). Crystal structure of an invertebrate cytolysin pore reveals unique properties and mechanism of assembly. Nat Commun 7: 11598.
Ren, M., L. Yang, L. He, J. Wang, W. Zhao, C. Yang, S. Yang, H. Cheng, M. Huang, and M. Gou. (2024). Non-viral Gene Therapy for Melanoma Using Lysenin from Eisenia Foetida. Adv Sci (Weinh) 11: e2306076.
Sekizawa, Y., T. Kubo, H. Kobayashi, T. Nakajima, and S. Natori. (1997). Molecular cloning of cDNA for lysenin, a novel protein in the earthworm Eisenia foetida that causes contraction of rat vascular smooth muscle. Gene. 191: 97-102.
Shogomori, H. and T. Kobayashi. (2008). Lysenin: a sphingomyelin specific pore-forming toxin. Biochim. Biophys. Acta. 1780(3): 612-618.
Shrestha, N., C.A. Thomas, D. Richtsmeier, A. Bogard, R. Hermann, M. Walker, G. Abatchev, R.J. Brown, and D. Fologea. (2020). Temporary Membrane Permeabilization via the Pore-Forming Toxin Lysenin. Toxins (Basel) 12:.
Yamaji, A., Y. Sekizawa, K. Emoto, H. Sakuraba, K. Inoue, H. Kobayashi and M. Umeda (1998). Lysenin, a novel sphingomyelin-specific binding protein. J. Biol. Chem. 273: 5300-5306.